Organism: Thermus thermophilus (strain ATCC 27634 / DSM 579 / HB8)

Member: Glycerol-3-phosphate dehydrogenase [NAD(P)+], gene gpsA (TTHA1740), UniProt Q5SHJ0, EC 1.1.1.94
  dihydroxyacetone phosphate + NADH + H(+) => sn-glycerol 3-phosphate + NAD(+) [RHEA:11092]
  dihydroxyacetone phosphate + NADPH + H(+) => sn-glycerol 3-phosphate + NADP(+) [RHEA:11096]
  Location: Cytoplasm
  Evidence for the pathway: by sequence model

Pathway: glycerophospholipid metabolism (membrane lipid metabolism) in Thermus thermophilus (strain ATCC 27634 / DSM 579 / HB8).
